RAC2 (ras-related C3 botulinum toxin substrate 2 (rho family, small GTP binding protein Rac2))
Signalling relations curated in SPIKE. Organism: Homo sapiens.

Member of: RACs (family); Rho GTPases (family)
Downstream: RAC2 activates (+) PAK3 by physical interaction [Liu 2010, PMID 20960100]
Downstream: RAC2 activates (+) PAK1 by physical interaction [Knaus 1998, PMID 9705280]
Interacts with: ARHGDIA (IP) [PMID 16189514]; GDI1 (IP) [PMID 16713569]; NCF2 (IP) [PMID 16189514]; CDC42 (IP) [PMID 16189514]; ACTB (IP) [PMID 16189514]; CUL1 (IP) [PMID 16189514]; ARHGDIB [PMID 10655614]; ARFIP2 (IP) [PMID 16189514]; DEF6 (IP) [PMID 16189514]